EIF3B: innate immunity interactions
Curated in InnateDB. Organism: Homo sapiens.

- Complex of 11 interactors (physical association). coimmunoprecipitation, epithelial cell, cervical cancer cell line, PMID 18628297
- Complex of 5 interactors (physical association). anti bait coimmunoprecipitation, epithelial cell, embryonic kidney cell line, PMID 27240544
- EIF3B interacts with DDX3X (physical association). anti tag coimmunoprecipitation, epithelial cell, cervical cancer cell line, PMID 18628297; coimmunoprecipitation, epithelial cell, cervical cancer cell line, PMID 18628297; affinity chromatography technology, PMID 18628297
- EIF3B interacts with MTOR (physical association). coimmunoprecipitation, kidney cell line, PMID 16286006; affinity chromatography technology, PMID 21045808; affinity chromatography technology, PMID 16286006; affinity chromatography technology, PMID 18423201
- EIF3B interacts with RPS6 (physical association). cosedimentation through density gradient, kidney cell line, PMID 16286006; coimmunoprecipitation, kidney cell line, PMID 16286006; affinity chromatography technology, PMID 16286006
- EIF3B interacts with RPTOR (physical association). coimmunoprecipitation, kidney cell line, PMID 16286006; affinity chromatography technology, PMID 21045808; affinity chromatography technology, PMID 16286006
- EIF3B interacts with Stat3 (physical association). pull down, epithelial cell, embryonic kidney cell line, PMID 24013128
- EIF3B interacts with UBB (physical association). deubiquitinase assay, T cell, T-lymphocyte cell line, PMID 24816145
- EIF3B physically associates with EIF3B (physical association). coimmunoprecipitation, epithelial cell, cervical cancer cell line, PMID 18628297
- EIF4B interacts with EIF3B (physical association). coimmunoprecipitation, kidney cell line, PMID 16286006; affinity chromatography technology, PMID 16286006
- RNF2 interacts with EIF3B (physical association). anti bait coimmunoprecipitation, epithelial cell, prostate gland, PMID 24457600; affinity chromatography technology, PMID 24457600
- RPS6KB1 interacts with EIF3B (physical association). coimmunoprecipitation, kidney cell line, PMID 16286006; affinity chromatography technology, PMID 16286006; affinity chromatography technology, PMID 18423201